Curated chemical-gene interactions, Comparative Toxicogenomics Database
Organism: Rattus norvegicus

The compound analog results in increased activity of protein:
- Ahr (PMID 28669845)

The compound results in decreased activity of protein:
- Cyp1a2 (PMID 15659567)

Interactions in context:
- [Hydrocarbons, Chlorinated co-treated with Polychlorinated Biphenyls co-treated with methylmercuric chloride co-treated with Dibenzofurans, Polychlorinated co-treated with the compound] results in decreased expression of A2M mRNA (PMID 30744511)
- [Hydrocarbons, Chlorinated co-treated with Polychlorinated Biphenyls co-treated with methylmercuric chloride co-treated with Dibenzofurans, Polychlorinated co-treated with the compound] results in decreased expression of ABCA8A mRNA (PMID 30744511)
- [3,4,5,3',4'-pentachlorobiphenyl co-treated with 3,4,5,3',4',5'-hexachlorobiphenyl co-treated with Dibenzofurans, Polychlorinated co-treated with the compound] results in decreased expression of ACOT5 mRNA (PMID 30744511)
- [3,4,5,3',4'-pentachlorobiphenyl co-treated with 3,4,5,3',4',5'-hexachlorobiphenyl co-treated with Dibenzofurans, Polychlorinated co-treated with the compound] results in decreased expression of ADTRP mRNA (PMID 30744511)
- [3,4,5,3',4'-pentachlorobiphenyl co-treated with 3,4,5,3',4',5'-hexachlorobiphenyl co-treated with Dibenzofurans, Polychlorinated co-treated with the compound] results in decreased expression of AHSP mRNA (PMID 30744511)
- [Hydrocarbons, Chlorinated co-treated with Polychlorinated Biphenyls co-treated with methylmercuric chloride co-treated with Dibenzofurans, Polychlorinated co-treated with the compound] results in increased expression of AKAP5 mRNA (PMID 30744511)
- [3,4,5,3',4'-pentachlorobiphenyl co-treated with 3,4,5,3',4',5'-hexachlorobiphenyl co-treated with Dibenzofurans, Polychlorinated co-treated with the compound] results in decreased expression of AKR1C1 mRNA (PMID 30744511)
- [3,4,5,3',4'-pentachlorobiphenyl co-treated with 3,4,5,3',4',5'-hexachlorobiphenyl co-treated with Dibenzofurans, Polychlorinated co-treated with the compound] results in decreased expression of AKR1C12 mRNA (PMID 30744511)
- [Hydrocarbons, Chlorinated co-treated with Polychlorinated Biphenyls co-treated with methylmercuric chloride co-treated with Dibenzofurans, Polychlorinated co-treated with the compound] results in decreased expression of AKR1C12 mRNA (PMID 30744511)
- [3,4,5,3',4'-pentachlorobiphenyl co-treated with 3,4,5,3',4',5'-hexachlorobiphenyl co-treated with Dibenzofurans, Polychlorinated co-treated with the compound] results in decreased expression of AKR1C2 mRNA (PMID 30744511)
- [Hydrocarbons, Chlorinated co-treated with Polychlorinated Biphenyls co-treated with methylmercuric chloride co-treated with Dibenzofurans, Polychlorinated co-treated with the compound] results in increased expression of AKR7A3 mRNA (PMID 30744511)
- [Hydrocarbons, Chlorinated co-treated with Polychlorinated Biphenyls co-treated with methylmercuric chloride co-treated with Dibenzofurans, Polychlorinated co-treated with the compound] results in increased expression of ALDH1A1 mRNA (PMID 30744511)
- [3,4,5,3',4'-pentachlorobiphenyl co-treated with 3,4,5,3',4',5'-hexachlorobiphenyl co-treated with Dibenzofurans, Polychlorinated co-treated with the compound] results in decreased expression of ALDH1A7 mRNA (PMID 30744511)
- [Hydrocarbons, Chlorinated co-treated with Polychlorinated Biphenyls co-treated with methylmercuric chloride co-treated with Dibenzofurans, Polychlorinated co-treated with the compound] results in increased expression of ALDH1A7 mRNA (PMID 30744511)
- [Hydrocarbons, Chlorinated co-treated with Polychlorinated Biphenyls co-treated with methylmercuric chloride co-treated with Dibenzofurans, Polychlorinated co-treated with the compound] results in increased expression of AOX1 mRNA (PMID 30744511)
- [Hydrocarbons, Chlorinated co-treated with Polychlorinated Biphenyls co-treated with methylmercuric chloride co-treated with Dibenzofurans, Polychlorinated co-treated with the compound] results in increased expression of ARHGEF19 mRNA (PMID 30744511)
- [3,4,5,3',4'-pentachlorobiphenyl co-treated with 3,4,5,3',4',5'-hexachlorobiphenyl co-treated with Dibenzofurans, Polychlorinated co-treated with the compound] results in increased expression of ASCL5 mRNA (PMID 30744511)
- [3,4,5,3',4'-pentachlorobiphenyl co-treated with 3,4,5,3',4',5'-hexachlorobiphenyl co-treated with Dibenzofurans, Polychlorinated co-treated with the compound] results in increased expression of CASP12 mRNA (PMID 30744511)
- [Hydrocarbons, Chlorinated co-treated with Polychlorinated Biphenyls co-treated with methylmercuric chloride co-treated with Dibenzofurans, Polychlorinated co-treated with the compound] results in increased expression of CCL5 mRNA (PMID 30744511)
- [Hydrocarbons, Chlorinated co-treated with Polychlorinated Biphenyls co-treated with methylmercuric chloride co-treated with Dibenzofurans, Polychlorinated co-treated with the compound] results in increased expression of CEACAM10 mRNA (PMID 30744511)
- [Hydrocarbons, Chlorinated co-treated with Polychlorinated Biphenyls co-treated with methylmercuric chloride co-treated with Dibenzofurans, Polychlorinated co-treated with the compound] results in increased expression of CES1F mRNA (PMID 30744511)
- [Hydrocarbons, Chlorinated co-treated with Polychlorinated Biphenyls co-treated with methylmercuric chloride co-treated with Dibenzofurans, Polychlorinated co-treated with the compound] results in decreased expression of CES2A mRNA (PMID 30744511)
- [3,4,5,3',4'-pentachlorobiphenyl co-treated with 3,4,5,3',4',5'-hexachlorobiphenyl co-treated with Dibenzofurans, Polychlorinated co-treated with the compound] results in decreased expression of CFAP95 mRNA (PMID 30744511)
- [3,4,5,3',4'-pentachlorobiphenyl co-treated with 3,4,5,3',4',5'-hexachlorobiphenyl co-treated with Dibenzofurans, Polychlorinated co-treated with the compound] results in increased expression of CIB2 mRNA (PMID 30744511)
- [3,4,5,3',4'-pentachlorobiphenyl co-treated with 3,4,5,3',4',5'-hexachlorobiphenyl co-treated with Dibenzofurans, Polychlorinated co-treated with the compound] results in decreased expression of CLDN1 mRNA (PMID 30744511)
- [3,4,5,3',4'-pentachlorobiphenyl co-treated with 3,4,5,3',4',5'-hexachlorobiphenyl co-treated with Dibenzofurans, Polychlorinated co-treated with the compound] results in decreased expression of COMT mRNA (PMID 30744511)
- [Polychlorinated Biphenyls co-treated with the compound co-treated with Dibenzofurans, Polychlorinated] results in decreased expression of COMT mRNA (PMID 15858227)
- [Polychlorinated Biphenyls co-treated with the compound co-treated with Dibenzofurans, Polychlorinated] results in increased expression of COMT mRNA (PMID 15858227)
- [Hydrocarbons, Chlorinated co-treated with Polychlorinated Biphenyls co-treated with methylmercuric chloride co-treated with Dibenzofurans, Polychlorinated co-treated with the compound] results in increased expression of CPB1 mRNA (PMID 30744511)
- [3,4,5,3',4'-pentachlorobiphenyl co-treated with 3,4,5,3',4',5'-hexachlorobiphenyl co-treated with Dibenzofurans, Polychlorinated co-treated with the compound] results in increased expression of CPN2 mRNA (PMID 30744511)
- [Hydrocarbons, Chlorinated co-treated with Polychlorinated Biphenyls co-treated with methylmercuric chloride co-treated with Dibenzofurans, Polychlorinated co-treated with the compound] results in increased expression of CTRB1 mRNA (PMID 30744511)
- [3,4,5,3',4'-pentachlorobiphenyl co-treated with 3,4,5,3',4',5'-hexachlorobiphenyl co-treated with Dibenzofurans, Polychlorinated co-treated with the compound] results in increased expression of CYP1A1 mRNA (PMID 30744511)
- [Hydrocarbons, Chlorinated co-treated with Polychlorinated Biphenyls co-treated with methylmercuric chloride co-treated with Dibenzofurans, Polychlorinated co-treated with the compound] results in increased expression of CYP1A1 mRNA (PMID 30744511)
- [Polychlorinated Biphenyls co-treated with Dibenzofurans, Polychlorinated co-treated with the compound analog] results in increased expression of CYP1A1 mRNA (PMID 12883090)
- [Polychlorinated Biphenyls co-treated with Dibenzofurans, Polychlorinated co-treated with the compound analog] results in increased expression of CYP1A1 protein (PMID 12883090)
- [Polychlorinated Biphenyls co-treated with the compound co-treated with Dibenzofurans, Polychlorinated] results in increased expression of CYP1A1 mRNA (PMID 15858227)
- [Polychlorinated Biphenyls co-treated with the compound co-treated with Dibenzofurans, Polychlorinated] results in increased expression of CYP1B1 mRNA (PMID 15858227)
- [Hydrocarbons, Chlorinated co-treated with Polychlorinated Biphenyls co-treated with methylmercuric chloride co-treated with Dibenzofurans, Polychlorinated co-treated with the compound] results in increased expression of CYP2A3 mRNA (PMID 30744511)
- [Polychlorinated Biphenyls co-treated with Dibenzofurans, Polychlorinated co-treated with the compound analog] results in decreased expression of CYP2B1 mRNA (PMID 12883090)
- [Polychlorinated Biphenyls co-treated with Dibenzofurans, Polychlorinated co-treated with the compound analog] results in decreased expression of CYP2B1 protein (PMID 12883090)
- [Hydrocarbons, Chlorinated co-treated with Polychlorinated Biphenyls co-treated with methylmercuric chloride co-treated with Dibenzofurans, Polychlorinated co-treated with the compound] results in increased expression of CYP2B2 mRNA (PMID 30744511)
- [Hydrocarbons, Chlorinated co-treated with Polychlorinated Biphenyls co-treated with methylmercuric chloride co-treated with Dibenzofurans, Polychlorinated co-treated with the compound] results in increased expression of CYP2C12 mRNA (PMID 30744511)
- [Hydrocarbons, Chlorinated co-treated with Polychlorinated Biphenyls co-treated with methylmercuric chloride co-treated with Dibenzofurans, Polychlorinated co-treated with the compound] results in increased expression of CYP2C7 mRNA (PMID 30744511)
- [3,4,5,3',4'-pentachlorobiphenyl co-treated with 3,4,5,3',4',5'-hexachlorobiphenyl co-treated with Dibenzofurans, Polychlorinated co-treated with the compound] results in increased expression of CYP4A2 mRNA (PMID 30744511)
- [Hydrocarbons, Chlorinated co-treated with Polychlorinated Biphenyls co-treated with methylmercuric chloride co-treated with Dibenzofurans, Polychlorinated co-treated with the compound] results in increased expression of DBP mRNA (PMID 30744511)
- [Polychlorinated Biphenyls co-treated with the compound co-treated with Dibenzofurans, Polychlorinated] results in decreased expression of DNMT1 mRNA (PMID 15858227)
- [Hydrocarbons, Chlorinated co-treated with Polychlorinated Biphenyls co-treated with methylmercuric chloride co-treated with Dibenzofurans, Polychlorinated co-treated with the compound] results in increased expression of EPHX1 mRNA (PMID 30744511)
- [3,4,5,3',4'-pentachlorobiphenyl co-treated with 3,4,5,3',4',5'-hexachlorobiphenyl co-treated with Dibenzofurans, Polychlorinated co-treated with the compound] results in increased expression of ESM1 mRNA (PMID 30744511)
- [Polychlorinated Biphenyls co-treated with Dibenzofurans, Polychlorinated co-treated with the compound analog] results in decreased expression of ESR1 mRNA (PMID 12883090)
- [Polychlorinated Biphenyls co-treated with the compound co-treated with Dibenzofurans, Polychlorinated] results in decreased expression of ESR1 mRNA (PMID 15858227)
- [3,4,5,3',4'-pentachlorobiphenyl co-treated with 3,4,5,3',4',5'-hexachlorobiphenyl co-treated with Dibenzofurans, Polychlorinated co-treated with the compound] results in decreased expression of FAM13A mRNA (PMID 30744511)
- [3,4,5,3',4'-pentachlorobiphenyl co-treated with 3,4,5,3',4',5'-hexachlorobiphenyl co-treated with Dibenzofurans, Polychlorinated co-treated with the compound] results in decreased expression of GNG13 mRNA (PMID 30744511)
- [Hydrocarbons, Chlorinated co-treated with Polychlorinated Biphenyls co-treated with methylmercuric chloride co-treated with Dibenzofurans, Polychlorinated co-treated with the compound] results in increased expression of GSTM2 mRNA (PMID 30744511)
- [Hydrocarbons, Chlorinated co-treated with Polychlorinated Biphenyls co-treated with methylmercuric chloride co-treated with Dibenzofurans, Polychlorinated co-treated with the compound] results in increased expression of GSTT3 mRNA (PMID 30744511)
- [3,4,5,3',4'-pentachlorobiphenyl co-treated with 3,4,5,3',4',5'-hexachlorobiphenyl co-treated with Dibenzofurans, Polychlorinated co-treated with the compound] results in increased expression of HAMP mRNA (PMID 30744511)
- [3,4,5,3',4'-pentachlorobiphenyl co-treated with 3,4,5,3',4',5'-hexachlorobiphenyl co-treated with Dibenzofurans, Polychlorinated co-treated with the compound] results in decreased expression of HBA-A3 mRNA (PMID 30744511)
- [3,4,5,3',4'-pentachlorobiphenyl co-treated with 3,4,5,3',4',5'-hexachlorobiphenyl co-treated with Dibenzofurans, Polychlorinated co-treated with the compound] results in increased expression of HRASLS mRNA (PMID 30744511)
- [Hydrocarbons, Chlorinated co-treated with Polychlorinated Biphenyls co-treated with methylmercuric chloride co-treated with Dibenzofurans, Polychlorinated co-treated with the compound] results in decreased expression of IGFBP6 mRNA (PMID 30744511)
- [Hydrocarbons, Chlorinated co-treated with Polychlorinated Biphenyls co-treated with methylmercuric chloride co-treated with Dibenzofurans, Polychlorinated co-treated with the compound] results in increased expression of IRX1 mRNA (PMID 30744511)
- [Hydrocarbons, Chlorinated co-treated with Polychlorinated Biphenyls co-treated with methylmercuric chloride co-treated with Dibenzofurans, Polychlorinated co-treated with the compound] results in decreased expression of KLKB1 mRNA (PMID 30744511)
- [Hydrocarbons, Chlorinated co-treated with Polychlorinated Biphenyls co-treated with methylmercuric chloride co-treated with Dibenzofurans, Polychlorinated co-treated with the compound] results in increased expression of MAB21L3 mRNA (PMID 30744511)
- [Hydrocarbons, Chlorinated co-treated with Polychlorinated Biphenyls co-treated with methylmercuric chloride co-treated with Dibenzofurans, Polychlorinated co-treated with the compound] results in increased expression of ME1 mRNA (PMID 30744511)
- [Hydrocarbons, Chlorinated co-treated with Polychlorinated Biphenyls co-treated with methylmercuric chloride co-treated with Dibenzofurans, Polychlorinated co-treated with the compound] results in increased expression of MIF mRNA (PMID 30744511)
- [Hydrocarbons, Chlorinated co-treated with Polychlorinated Biphenyls co-treated with methylmercuric chloride co-treated with Dibenzofurans, Polychlorinated co-treated with the compound] results in decreased expression of NAMPT mRNA (PMID 30744511)
- [3,4,5,3',4'-pentachlorobiphenyl co-treated with 3,4,5,3',4',5'-hexachlorobiphenyl co-treated with Dibenzofurans, Polychlorinated co-treated with the compound] results in increased expression of NAT8 mRNA (PMID 30744511)
- [3,4,5,3',4'-pentachlorobiphenyl co-treated with 3,4,5,3',4',5'-hexachlorobiphenyl co-treated with Dibenzofurans, Polychlorinated co-treated with the compound] results in increased expression of NAT8F2 mRNA (PMID 30744511)
- [Hydrocarbons, Chlorinated co-treated with Polychlorinated Biphenyls co-treated with methylmercuric chloride co-treated with Dibenzofurans, Polychlorinated co-treated with the compound] results in increased expression of NAT8F4 mRNA (PMID 30744511)
- [3,4,5,3',4'-pentachlorobiphenyl co-treated with 3,4,5,3',4',5'-hexachlorobiphenyl co-treated with Dibenzofurans, Polychlorinated co-treated with the compound] results in decreased expression of PGPEP1 mRNA (PMID 30744511)
- [Hydrocarbons, Chlorinated co-treated with Polychlorinated Biphenyls co-treated with methylmercuric chloride co-treated with Dibenzofurans, Polychlorinated co-treated with the compound] results in increased expression of PRKCDBP mRNA (PMID 30744511)
- [3,4,5,3',4'-pentachlorobiphenyl co-treated with 3,4,5,3',4',5'-hexachlorobiphenyl co-treated with Dibenzofurans, Polychlorinated co-treated with the compound] results in increased expression of RGS4 mRNA (PMID 30744511)
- [3,4,5,3',4'-pentachlorobiphenyl co-treated with 3,4,5,3',4',5'-hexachlorobiphenyl co-treated with Dibenzofurans, Polychlorinated co-treated with the compound] results in increased expression of SLC35C2 mRNA (PMID 30744511)
- [Hydrocarbons, Chlorinated co-treated with Polychlorinated Biphenyls co-treated with methylmercuric chloride co-treated with Dibenzofurans, Polychlorinated co-treated with the compound] results in increased expression of SLC35C2 mRNA (PMID 30744511)
- [Hydrocarbons, Chlorinated co-treated with Polychlorinated Biphenyls co-treated with methylmercuric chloride co-treated with Dibenzofurans, Polychlorinated co-treated with the compound] results in increased expression of SULT1B1 mRNA (PMID 30744511)
- [3,4,5,3',4'-pentachlorobiphenyl co-treated with 3,4,5,3',4',5'-hexachlorobiphenyl co-treated with Dibenzofurans, Polychlorinated co-treated with the compound] results in decreased expression of TMEM150C mRNA (PMID 30744511)
- [3,4,5,3',4'-pentachlorobiphenyl co-treated with 3,4,5,3',4',5'-hexachlorobiphenyl co-treated with Dibenzofurans, Polychlorinated co-treated with the compound] results in decreased expression of TPT1 mRNA (PMID 30744511)
- [Hydrocarbons, Chlorinated co-treated with Polychlorinated Biphenyls co-treated with methylmercuric chloride co-treated with Dibenzofurans, Polychlorinated co-treated with the compound] results in increased expression of TSKU mRNA (PMID 30744511)
- [Hydrocarbons, Chlorinated co-treated with Polychlorinated Biphenyls co-treated with methylmercuric chloride co-treated with Dibenzofurans, Polychlorinated co-treated with the compound] results in increased expression of UBD mRNA (PMID 30744511)
- [3,4,5,3',4'-pentachlorobiphenyl co-treated with 3,4,5,3',4',5'-hexachlorobiphenyl co-treated with Dibenzofurans, Polychlorinated co-treated with the compound] results in decreased expression of UGT2B mRNA (PMID 30744511)

Compound: Polychlorinated Dibenzodioxins (MeSH D000072317)
